Automatic matches of the figure's words to Homo sapiens gene names (unchecked): IRF9, RSAD2, IFNAR1, GAS2, STAT2, STAT1, SOCS4, SOCS7, IRF2, ZBP1, IRF7, ISG15, IFIT1, IRF3, NFKBID, ZC3HAV1, TRIM25

Caption: Network generated in Ingenuity Pathway Analysis tool of “infectious diseases, antimicrobial response, and inflammatory response” of differentially expressed proteins (DEPs) in vaccinated sheep at (A) 5 days post-vaccination (dpv) and (B) 14 dpv. Proteins that were upregulated are shown in red, and those that were downregulated are shown in green. Proteins in white were not significantly dysregulated. Symbol shape indicates gene function.
Paper: Proteome Modulation in Peripheral Blood Mononuclear Cells of Peste des Petits Ruminants Vaccinated Goats and Sheep. Sajad Ahmad Wani, et al. Front Vet Sci. 2021;8:670968. PMC8493254, F6
Pathway figure: Proteome Modulation in Peripheral Blood Mononuclear Cells of Peste des Petits Ruminants Vaccinated Goats and Sheep
